Kinase: CDC7 (cell division cycle 7)
Species: Homo sapiens
Database: PhosphoSitePlus kinase-substrate dataset
Notation: residue and position, then seven residues on each side, with modifiable residues in lower case

Substrates (12):
- TOP2A (DNA topoisomerase II alpha): S1525 PIKyLEEsDEDDLF_ (in vivo and in vitro); S1213 QMAEVLPsPRGQRVI (in vivo and in vitro)
- MCM2 (minichromosome maintenance complex component 2): S41 RtDALtssPGRDLPP (in vitro); S40 RRtDALtssPGRDLP (in vivo and in vitro); S220 NVFkERIsDMCkENR in MCM_N (in vitro); S31 LtssPGRssRRtDAL (in vitro); S7 _MAEssEsFtMAssP (in vitro); S5 ___MAEssEsFtMAs (in vivo and in vitro); S4 ____MAEssEsFtMA (in vitro); S108 DVEELtAsQREAAER in MCM2_N (in vivo and in vitro); S53 LPPFEDEsEGLLGtE in MCM2_N (in vivo and in vitro); S139 RRGLLyDsDEEDEER in MCM2_N (in vivo and in vitro); S27 GNDPLtssPGRssRR (in vitro)
- RAD18 (RAD18 E3 ubiquitin protein ligase): S434 IQEVLSSsESDSCNS (in vivo and in vitro)
- DBF4 (DBF4-CDC7 kinase regulatory subunit): S312 DLETHLLsEQHRNFA in zf-DBF (in vitro); T281 DGDKyGGtsIQLQLK (in vitro); T273 QVKLRIQtDGDKyGG (in vitro)
- DTD1 (D-aminoacyl-tRNA deacylase 1): S194 tPRKEDRsAssGAEG (in vivo); S196 RKEDRsAssGAEGDV (in vivo); T187 EssKERNtPRKEDRs (in vivo); S181 RAKGPsEssKERNtP (in vivo); S197 KEDRsAssGAEGDVs (in vivo); S179 KTRAKGPsEssKERN (in vivo); S204 sGAEGDVssErEP__ (in vivo); S205 GAEGDVssErEP___ (in vivo); S182 AKGPsEssKERNtPR (in vivo)
- MFAP1 (microfibril associated protein 1): S116 EPEVVGEsDsEVEGD (in vitro)
- NPM1 (nucleophosmin 1): T199 VkKsIrDtPAkNAQK (in vitro); S137 EEDVkLLsIsGkRsA (in vitro)
- CDC7 (cell division cycle 7): S216 ELLkFVQsEAQQERC in Pkinase (in vitro); S277 GKDGkEGsVGLSVQR (in vitro); S296 ERNFNIHssISHEsP (in vitro); S318 SkTVDVLsRKLATKK (in vitro); S239 TGNkIPLsGPVPkEL (in vitro); S285 VGLSVQRsVFGERNF (in vitro); S297 RNFNIHssISHEsPA (in vitro)
- PSIP1 (PC4 and SRSF1 interacting protein 1): S206 MVkQPCPsEsDIItE (in vivo and in vitro)
- CLSPN (claspin): S1129 LADGDLHsDGPGRMR (in vitro); S260 SLESGVHsFEEGsEL (in vitro); S110 IYkTVADsDESYMEK (in vitro); S1147 WKNIDDAsQMDLFHR (in vitro); S721 sVPKsLssDstLLLF (in vitro); S67 kVLQDsDsETEDTNA (in vitro); S704 KENNDGssEIGkAVG (in vitro); S265 VHsFEEGsELSKGTT (in vitro); S744 YFPTEEKsETDENsG (in vitro)
- NUCLEOLIN (nucleolin multifunctional protein): T121 PGkALVAtPGkkGAA (in vitro); T76 tkkVAVAtPAkkAAV (in vitro)
- AURKB (aurora kinase B): T236 RRktMCGtLDyLPPE in Pkinase (in vitro)
